MNXR113417: N-hydroxy-L-valine,[reduced NADPH---hemoprotein reductase]:oxygen oxidoreductase (N-hydroxylating)

Reaction: N,N-dihydroxy-L-valine + [Oxidized NADPH---hemoprotein reductase] + H2O = N-hydroxy-L-valine + [Reduced NADPH---hemoprotein reductase] + O2
Not balanced or not checked.
EC numbers: 1.14.14.38 (valine N-monooxygenase); 1.14.14.39 (isoleucine N-monooxygenase)

The same reaction in each source database:
- KEGG R10032 (N-hydroxy-L-valine,[reduced NADPH---hemoprotein reductase]:oxygen oxidoreductase (N-hydroxylating)): N-Hydroxy-L-valine + Oxygen + [Reduced NADPH---hemoprotein reductase] <=> N,N-Dihydroxy-L-valine + [Oxidized NADPH---hemoprotein reductase] + H2O
